MNXR193552: reaction in the MetaNetX namespace

Reaction: UDP + beta-D-Qui3NAc-(1->3)-beta-D-Ribf-(1->4)-[alpha-D-Gal-(1->3)]-beta-D-Gal-(1->3)-alpha-D-GalNAc-PP-Und + H(+) = UDP-alpha-D-galactose + beta-D-Qui3NAc-(1->3)-beta-D-Ribf-(1->4)-beta-D-Gal-(1->3)-alpha-D-GalNAc-PP-Und
Mass and charge balanced.
EC numbers: 2.4.1

The same reaction in each source database:
- MetaCyc RXN-21943: UDP-alpha-D-galactose + beta-D-Qui3NAc-(1->3)-beta-D-Ribf-(1->4)-beta-D-Gal-(1->3)-alpha-D-GalNAc-PP-Und => UDP + beta-D-Qui3NAc-(1->3)-beta-D-Ribf-(1->4)-[alpha-D-Gal-(1->3)]-beta-D-Gal-(1->3)-alpha-D-GalNAc-PP-Und + H+
